Organism: Helicobacter pylori (strain J99 / ATCC 700824) (Campylobacter pylori J99)

Sub-pathway: L-leucine from 3-methyl-2-oxobutanoate
Step 4 of 4: Branched-chain-amino-acid aminotransferase, gene ilvE (jhp_1361), UniProt Q9ZJF1, EC 2.6.1.42
  L-leucine + 2-oxoglutarate = 4-methyl-2-oxopentanoate + L-glutamate [RHEA:18321]
  L-isoleucine + 2-oxoglutarate = (S)-3-methyl-2-oxopentanoate + L-glutamate [RHEA:24801]
  L-valine + 2-oxoglutarate = 3-methyl-2-oxobutanoate + L-glutamate [RHEA:24813]
  Cofactors: pyridoxal 5'-phosphate
  Function: Acts on leucine, isoleucine and valine.

Pathway: L-leucine biosynthesis (amino-acid biosynthesis) in Helicobacter pylori (strain J99 / ATCC 700824) (Campylobacter pylori J99).
